Reaction catalysed:
- (2E,6E)-farnesyl diphosphate = (-)-(E)-beta-caryophyllene + diphosphate
Rhea reactions: (2E,6E)-farnesyl diphosphate = (-)-(E)-beta-caryophyllene + diphosphate (RHEA:28294)
Cofactors recorded on its proteins: Mg(2+) (21), Mn(2+) (13)
Pathways recorded on its proteins:
- Secondary metabolite biosynthesis; terpenoid biosynthesis (16)
- Sesquiterpene biosynthesis (1)

Swiss-Prot proteins (22 in 17 organisms):
- Arabidopsis thaliana (Mouse-ear cress): TPS21 (Q84UU4)
- Artemisia annua (Sweet wormwood): QHS1 (Q8SA63)
- Badhamia polycephala (Many-headed slime mold) (Physarum polycephalum): TPS1 (P9WEY7), TPS4 (P9WEY4)
- Cannabis sativa (Hemp) (Marijuana): TPS9FN (A0A7J6HK32)
- Dictyostelium purpureum (Slime mold): TPS2 (F0ZL92)
- Lavandula angustifolia (Lavender): CARS (U3LVZ7)
- Matricaria chamomilla var. recutita (German chamomile) (Chamomilla recutita): I6RAQ6
- Origanum vulgare (Wild marjoram): TPS6 (E2E2N5), TPS6 (E2E2N4)
- Piper nigrum (Black pepper): TPS1 (A0A1V0E492)
- Psilocybe cubensis (Psychedelic mushroom) (Stropharia cubensis): cubC (A0A8H7XP09)
- Saccharothrix espanaensis (strain ATCC 51144 / DSM 44229 / JCM 9112 / NBRC 15066 / NRRL 15764): ptlA (K0K750)
- Solanum habrochaites (Wild tomato) (Lycopersicon hirsutum): TPS12 (G8H5M8)
- Solanum lycopersicum (Tomato) (Lycopersicon esculentum): TPS12 (D5KXD2)
- Tanacetum parthenium (Feverfew) (Matricaria parthenium): CarS (F8UL81)
- Trichoderma atroviride (Hypocrea atroviridis): tatc6 (A0A5S9I252)
- Xanthium strumarium (Rough cocklebur): TPS1 (A0A142BX70)
- Zea mays (Maize): TPS10 (Q2NM15), TPS8 (Q29VN3), TPS23 (B2C4D0), TPS23 (A0A3L6G998)

This is EC 4.2.3.57, (-)-beta-caryophyllene synthase.
Class: Lyases (EC 4.-.-.-) > Carbon-oxygen lyases (EC 4.2.-.-) > Acting on phosphates (EC 4.2.3.-)
Comments:
- Widely distributed in higher plants, cf. EC 4.2.3.89.
